1-Carbapen-2-em-3-carboxylic acid (cpd04070) in ModelSEED biochemistry

formula C7H6NO3, charge -1, mass 152.0; SMILES O=C([O-])C1=CC[C@@H]2CC(=O)N12; InChIKey BSIMZHVOQZIAOY-SCSAIBSYSA-M

Synonyms: (5R)-carbapen-2-em-3-carboxylate; (5R)-carbapen-2-em-3-carboxylic acid; (5R)-7-Oxo-1-azabicyclo[3.2.0]hept-2-ene-2-carboxylate; (5R)-7-oxo-1-azabicyclo[3.2.0]hept-2-ene-2-carboxylate; (5R)-Carbapen-2-em-3-carboxylate; (5R)-Carbapenem-3-carboxylate; (5R)-Carbapenem-3-carboxylic acid; (5R)-carbapenem

KEGG C06669; MetaCyc CPD-9377; ChEBI 73943

Formed in:
- H2O [inside] + ATP [inside] + 1-Carbapen-2-em-3-carboxylic acid [inside] => ADP [inside] + Phosphate [inside] + H+ [inside] + 1-Carbapen-2-em-3-carboxylic acid [outside] (rxn18866, EC 3.6.3.44)
- O2 + 2-Oxoglutarate + (3S,5S)-Carbapenam-3-carboxylate => H2O + CO2 + Succinate + 1-Carbapen-2-em-3-carboxylic acid (rxn25260, EC 1.14.20.3)
- (3S,5R)-carbapenam => 2 H+ + 1-Carbapen-2-em-3-carboxylic acid (rxn25262)
- Acceptor + (3S,5R)-carbapenam <=> 1-Carbapen-2-em-3-carboxylic acid + Donor-H2 (rxn47354)
Consumed in:
- H+ + L-Cysteine + 1-Carbapen-2-em-3-carboxylic acid <=> CO2 + C20817 (rxn40467)